An enzyme

The enzyme described above: Deleted entry
EC 1.6.5.1
Class: Oxidoreductases > Acting on NADH or NADPH > With a quinone or similar compound as acceptor

## Comment
  Deleted entry: quinone reductase

## History
  EC 1.6.5.1 created 1961, deleted 1965
